BBS9
Organism: Homo sapiens

Complexes listed under this subunit:
- BBS9 x2 [PDB; PDB:4yd8]
- A0A0C4DGY3, BBIP1, BBS9, BBS1, BBS4 [PDB; PDB:6xt9]
- BBSome core complex: BBS9, BBS7, BBS1, BBS2 [CORUM; PMID 25964651]